Phosphorylation of SMO

Organism: Drosophila melanogaster
Source: Reactome R-DME-209214

Spatzle (SPZ) dimer binding leads to Toll (TL) receptor homodimerisation and activation.
PMID: 14556242

Parent pathway: Activation of SMO

Steps in order:

Step 1: Phosphorylation of SMO by PKA-C1
Reaction: 3 ATP [cytosol] + SMO:COS:CI:FU [plasma membrane] -> 3 ADP [cytosol] + Phospho (3 sites) SMO:COS:CI:FU [plasma membrane]
Catalysed by: CNK:PHL:Phospho (2 sites) KSR:AVE:DSOR1:CK2:PAR-1:PP2A-29B:MTS [cytosol], protein serine/threonine kinase activity (active unit: PKA-C1) (EC 2.7.11.-)
The Ser/Thr kinase, Protein kinase A (PKA-C1) carries out priming phosphorylation of the transmembrane protein Smoothened (SMO) at Ser667, Ser687, and Ser740.
Where:
  SMO:COS:CI:FU = complex of SMO(32-1036), COS:CI:FU
  COS:CI:FU = complex of FU, COS, CI
  Phospho (3 sites) SMO:COS:CI:FU = complex of COS:CI:FU, Phospho (3 sites) SMO
  Phospho (3 sites) SMO: with O-phospho-L-serine at 667, O-phospho-L-serine at 687, O-phospho-L-serine at 740
  CNK:PHL:Phospho (2 sites) KSR:AVE:DSOR1:CK2:PAR-1:PP2A-29B:MTS = complex of CK2, Phospho (2 sites) KSR, PAR-1, AVE, PP2A-29B:MTS, CNK, DSOR1, PHL (Raf)
  CK2 = complex of 2 CKIIbeta, 2 CKIIalpha
  Phospho (2 sites) KSR: with 2 x O-phospho-L-serine
  PP2A-29B:MTS = complex of PP2A-29B, MTS
PMID: 15616566, 15598741, 15592457
Follows, from another pathway: N-HH binds to PTC receptor complex (in Assembly of the 'signalling complexes')
Followed by: step 2

Step 2: Phosphorylation of SMO by CKIalpha
Reaction: 6 ATP [cytosol] + Phospho (3 sites) SMO:COS:CI:FU [plasma membrane] -> 6 ADP [cytosol] + Phospho (9 sites) SMO:COS:CI:FU [plasma membrane]
Catalysed by: ARM:Phospho (3 sites) AXN:Phospho (6 sites) APC:PP2A:CKIalpha:DCO:SGG [cytosol], protein serine/threonine kinase activity (active unit: CKIalpha) (EC 2.7.11.-)
Priming phosphorylation of the transmembrane protein Smoothened (SMO) leads to additional phosphorylation by Casein kinase I alpha (CKIalpha) at Ser670, Ser673, Ser690, Ser693, Ser743, and Ser746. Even though SMO has been shown to be explicitly phosphorylated by CKIalpha, phosphorylation of these residues by other CK1 isoforms cannot be ruled out. In addition, other residues are probably phosphorylated by unidentified kinases.
Where:
  Phospho (9 sites) SMO:COS:CI:FU = complex of COS:CI:FU, Phospho (9 sites) SMO
  Phospho (9 sites) SMO: with O-phospho-L-serine at 667, O-phospho-L-serine at 687, O-phospho-L-serine at 740, O-phospho-L-serine at 670, O-phospho-L-serine at 673, O-phospho-L-serine at 690, O-phospho-L-serine at 693, O-phospho-L-serine at 743, O-phospho-L-serine at 746
  ARM:Phospho (3 sites) AXN:Phospho (6 sites) APC:PP2A:CKIalpha:DCO:SGG = complex of SGG, ARM, Phospho (6 sites) APC, Phospho (3 sites) AXN, PP2A, DCO, CKIalpha
  Phospho (6 sites) APC = any of Phospho (6 sites) APC, Phospho (6 sites) APC2
  Phospho (6 sites) APC2: with 6 x phosphorylated residue
  Phospho (3 sites) AXN: with O-phospho-L-serine at 529, O-phospho-L-threonine at 517, O-phospho-L-serine at 522
  PP2A = complex of PP2A-29B, MTS, TWS
PMID: 15616566, 15598741, 15592457
Leads on, in another pathway, to: Phosphorylated SMO changes conformation and is activated (in Activation of SMO)

Members (22): Apc, Apc2, Axn, CkIIalpha, CkIIbeta, CkIalpha, Dsor1, Pp2A-29B, Raf, arm, ave, ci, cnk, cos, dco, fu, ksr, mts, par-1, sgg, smo, tws